One subsystem of Swainston2016 - Reconstruction of human metabolic network (Recon 2.2) (BioModels MODEL1603150001), a genome-scale metabolic model of Homo sapiens: 16 reactions and 23 genes.

- L-histidine → ammonium + trans-urocanate in the cytoplasm. histidase (EC 4.3.1.3), encoded by HAL [HGNC:4806]. PMID 8530107.
- H2O + trans-urocanate → 5-(2-carboxylatoethyl)-4-oxo-4,5-dihydro-1H-imidazol-5-ide in the cytoplasm. Urocanase (EC 4.2.1.49), encoded by UROC1 [HGNC:26444].
- H2O + 5-(2-carboxylatoethyl)-4-oxo-4,5-dihydro-1H-imidazol-5-ide → H+ + N-formimidoyl-L-glutamate(2-) in the cytoplasm. Imidazolonepropionase (EC 3.5.2, 3.5.2.7), encoded by AMDHD1 [HGNC:28577].
- H+ + (6S)-5,6,7,8-tetrahydrofolate(2-) + N-formimidoyl-L-glutamate(2-) → L-glutamate(1-) + 5-formimidoyltetrahydrofolate(2-) in the cytoplasm. Glutamate formimidoyltransferase (EC 2.1.2.5), encoded by FTCD [HGNC:3974]. PMID 12815595.
- glutathionate(1-) + trans-urocanate ⇌ S-[2-carboxy-1-(1H-imidazol-4-yl)ethyl]glutathione in the cytoplasm. RE3631, no gene assigned. PMID 11669511.
- H+ + L-histidine → CO2 + histaminium in the cytoplasm. histidine decarboxylase (EC 4.1.1.28), encoded by DDC [HGNC:2719] or HDC [HGNC:4855]. PMID 14466899.
- H2O + dioxygen + histaminium → hydrogen peroxide + ammonium + imidazole-4-acetaldehyde in the cytoplasm. Histaminase (EC 1.4.3.6), encoded by AOC2 [HGNC:549] or AOC1 [HGNC:80]. PMID 10344773, 15035803, 8920635, 9653080.
- H2O + NAD(1-) + imidazole-4-acetaldehyde → 2 H+ + NADH(2-) + imidazol-4-ylacetate in the cytoplasm. Imidazole acetaldeyde dehydrogenase (EC 1.2.1.3), encoded by ALDH1A2 [HGNC:15472] or ALDH1A1 [HGNC:402] or ALDH3A2 [HGNC:403] or ALDH9A1 [HGNC:412] or ALDH7A1 [HGNC:877]. PMID 2071588. SAB 2 H's on RHS are there to balance--not certain. enzymatic assay shows substrate used by aldehyde dehydrogenase in human liver
- S-adenosyl-L-methionine + histaminium → H+ + S-adenosyl-L-homocysteine + N(tele)-methylhistaminium in the cytoplasm. S-Adenosyl-L-methionine:histamine N-tele-methyltransferase (EC 2.1.1.8), encoded by HNMT [HGNC:5028]. PMID 7943261.
- H2O + dioxygen + N(tele)-methylhistaminium → hydrogen peroxide + ammonium + 1-methylimidazole-4-acetaldehyde in the cytoplasm. N-Methylhistamine:oxygen oxidoreductase (deaminating) (EC 1.4.3.4), encoded by AOC2 [HGNC:549] or AOC3 [HGNC:550] or AOC1 [HGNC:80]. PMID 12072962, 15035803, 8920635, 9653080.
- H2O + NAD(1-) + 1-methylimidazole-4-acetaldehyde → 2 H+ + NADH(2-) + 1-methyl-4-imidazoleacetic acid in the cytoplasm. 3-Methylimidazole acetaldehyde:NAD+ oxidoreductase (EC 1.2.1.5), encoded by ALDH3A1 [HGNC:405] or ALDH1A3 [HGNC:409] or ALDH3B1 [HGNC:410] or ALDH3B2 [HGNC:411] or MAOB [HGNC:6834]. PMID 10344773. SAB added 2 h to balance--not certain
- H2O + NAD(1-) + imidazole-4-acetaldehyde → 2 H+ + NADH(2-) + imidazol-4-ylacetate in the mitochondrion. Imidazole acetaldeyde dehydrogenase (mito) (EC 1.5.1.12), encoded by ALDH2 [HGNC:404] or ALDH4A1 [HGNC:406] or ALDH1B1 [HGNC:407]. PMID 2071588. SAB 2 H's on RHS are there to balance--not certain. enzymatic assay shows substrate used by aldehyde dehydrogenase in human liver
- acetyl-CoA(4-) + carnosine ⇌ H+ + coenzyme A(4-) + acetylcarnosine in the cytoplasm. RE2081 (EC 2.3.1.88), no gene assigned. PMID 1127438, 11390029, 9916263.
- acetyl-CoA(4-) + S-[2-carboxy-1-(1 H-imidazol-4-yl)ethyl]-L-cysteine → H+ + coenzyme A(4-) + N-acetyl-S-[2-carboxy-1-(1 H-imidazol-4-yl)ethyl]-L-cysteine in the cytoplasm. RE3629, no gene assigned. PMID 11669511, 8898873.
- H2O + N-acetyl-S-[2-carboxy-1-(1 H-imidazol-4-yl)ethyl]-L-cysteine ⇌ acetate + S-[2-carboxy-1-(1 H-imidazol-4-yl)ethyl]-L-cysteine in the cytoplasm. RE3630, no gene assigned. PMID 11669511, 8898873.
- H2O + S-[2-carboxy-1-(1 H-imidazol-4-yl)ethyl]-L-cysteine ⇌ ammonium + S-[2-carboxy-1-(1H-imidazol-4-yl)ethyl]-3-thiolactate in the cytoplasm. RE3633, no gene assigned. PMID 11669511.

Subsystem: Histidine metabolism